Organism: Homo sapiens

Ligands in cell-cell communication lists:
ADP: listed by MEBOCOST, MetaLinksDB; metabolite receptor; channel; metabolite inhibition; metabolite activation
Adenosine monophosphate: listed by MEBOCOST, MetaLinksDB; metabolite receptor; channel; metabolite inhibition; metabolite activation
Adenosine triphosphate: listed by MEBOCOST, MetaLinksDB; metabolite receptor; channel; metabolite inhibition; metabolite activation
Adenosine: listed by MetaLinksDB; metabolite inhibition
Calcium: listed by MEBOCOST; metabolite receptor; channel
Glyburide: listed by MetaLinksDB; metabolite inhibition; score 918

Receptor: TRPM4
Protein name: Transient receptor potential cation channel subfamily M member 4